Possible Homo sapiens genes, matched automatically to the figure's text: AURKA, RALA, CDK1, RALBP1

Caption: Ras activation of RalA leads to engagement of multiple effector pathways. The RalGEF-Ral signaling pathway is a key effector pathway downstream of activated Ras. Activation of RalA in turn leads to activation of several downstream signaling pathways affecting diverse cellular processes, including exocytosis, endocytosis, actin dynamics and transcription. New evidence also indicates that following phosphorylation by Aurora A, RalA and its effector RalBP1 play a key role in the regulation of mitochondrial fission during mitosis by regulating the phosphorylation of Drp1 and its recruitment to mitochondrial membranes. “*” denotes proteins whose expression or activity have been reported to be elevated in human cancer.
Paper: Breaking up is hard to do. David F. Kashatus, et al. Small GTPases. 2011 Nov 1;2(6):329-333. PMC3337163, F1
Pathway figure: Breaking up is hard to do
